Organism: Bos taurus
Type: enzyme
General function: Involved in calcium ion binding

Associated metabolites
Calcium; FAD

Protein: Predicted NADPH oxidase-5 (gene Nox5, UniProt A7E3L4, BMDBP02117)